Cyanidin 3-O-beta-D-sambubioside (cpd31136) in ModelSEED biochemistry

formula C26H28O15, charge 0, mass 581.1506; SMILES [O-]c1cc(O)cc2[o+]c(-c3ccc(O)c(O)c3)c(O[C@@H]3O[C@H](CO)[C@@H](O)[C@H](O)[C@H]3O[C@@H]3OC[C@@H](O)[C@H](O)[C@H]3O)cc12; InChIKey ZPPQIOUITZSYAO-AOBOYTTNSA-N

KEGG C20490

Formed in:
- UDP-xylose + Cyanidin 3-O-glucoside <=> UDP + H+ + Cyanidin 3-O-beta-D-sambubioside (rxn40131)
Consumed in:
- UDP-glucose + Cyanidin 3-O-beta-D-sambubioside => UDP + H+ + Cyanidin 5-O-beta-D-glucoside 3-O-beta-D-sambubioside (rxn40134)